Automatic matches of the figure's words to Homo sapiens gene names (unchecked): ARC, MTOR, SIRT1, EED, SHBG

Caption: The hypothalamo-pituitary-gonadal axis: pulsatile hypothalamic secretion of GnRH into the hypophyseal-portal circulation drives pituitary gonadotropin (LH and FSH) secretion. Circulating LH and FSH in turn regulate ovarian sex steroid production and trigger ovulation. Upstream of GnRH, the kisspeptin-neurokinin B-dynorphin (KNDy) neurons from the ARC nucleus project to the GnRH terminals to coordinately regulate the pulsatile release of GnRH while kisspeptin neurons from the AVPV project to GnRH somas and orchestrate the pre-ovulatory LH surge in females (). The metabolic/energy sensors including mTOR, AMPK, SIRT, and leptin act either directly or indirectly on the ARC KNDy neurons, regulating GnRH neurosecretory activity based on the energy/nutrition status (). Heras et al. implicate a novel central/ceramide pathway from the PVN that causes PP via ovarian sympathetic activation. In the periphery, excess adiposity increases production of aromatase from adipose tissue, induces insulin resistance, and lowers SHBG levels, leading to increased bioavailability of E2 to initiate premature thelarche (breast development) (). Other unknown factors that may affect the pubertal timing via any of the pathways described above include ED chemicals and social-economic status. AMPK, AMP-activated protein kinase; ARC, arcuate; AVPV, anteroventral periventricular; CG, celiac ganglion; EED, embryonic ectoderm development; E2, estradiol; ED, endocrine disruptor; FSH, follicle-stimulating hormone; GnRH, gonadotropin-releasing hormone; HPG, hypothalamic pituitary gonadal; KNDy, Kiss1, neurokinin B, and dynorphin; LH, luteinizing hormone; mTOR, mammalian target of rapamycin; POL2, DNA polymerase epsilon catalytic subunit A; PVN, periventricular nucleus; SIRT, sirtuin; SHBG, sex hormone binding globulin. Created with https://biorender.com/.
Paper: Hypothalamic Ceramides and the Ovarian Sympathetic System: At the Crossroads of Obesity and Puberty. Maria I. Stamou, et al. Cell Metab. ;33(1):6-8. PMC8939237, F1
Pathway figure: Regulatory Pathways Governing Metabolic Control of Puberty Discerned from Rodent, Nonhuman Primate, and Human Studies
